sodium arsenite (part 9 of 66)
Homo sapiens, Comparative Toxicogenomics Database, MeSH C017947

- [sodium arsenite results in increased abundance of Arsenic] which results in decreased expression of ARHGDIB mRNA (PMID 39836092)
- [sodium arsenite results in increased abundance of Arsenic] which results in decreased expression of ARHGEF10 mRNA (PMID 39836092)
- [sodium arsenite results in increased abundance of Arsenic] which results in decreased expression of ARHGEF26 mRNA (PMID 39836092)
- [[sodium arsenite results in increased abundance of Arsenic] co-treated with [manganese chloride results in increased abundance of Manganese]] results in decreased expression of ARHGEF39 mRNA (PMID 39836092)
- [[sodium arsenite results in increased abundance of Arsenic] co-treated with [manganese chloride results in increased abundance of Manganese]] results in decreased expression of ARHGEF40 mRNA (PMID 39836092)
- [sodium arsenite results in increased abundance of Arsenic] which results in decreased expression of ARHGEF40 mRNA (PMID 39836092)
- [[sodium arsenite results in increased abundance of Arsenic] co-treated with [manganese chloride results in increased abundance of Manganese]] results in increased expression of ARHGEF7 mRNA (PMID 39836092)
- [sodium arsenite results in increased abundance of Arsenic] which results in decreased expression of ARID1A mRNA (PMID 39836092)
- [sodium arsenite co-treated with sodium arsenite deficiency] results in decreased methylation of ARID5B promoter (PMID 28336213)
- [sodium arsenite co-treated with Tretinoin] results in decreased expression of ARIH2 protein (PMID 39571964)
- [sodium arsenite results in increased abundance of Arsenic] which results in increased expression of ARK2N mRNA (PMID 39836092)
- [sodium arsenite results in increased abundance of Arsenic] which results in increased expression of ARL14EP mRNA (PMID 39836092)
- [sodium arsenite results in increased abundance of Arsenic] which results in decreased expression of ARL16 mRNA (PMID 39836092)
- [sodium arsenite results in increased abundance of Arsenic] which results in decreased expression of ARL17B mRNA (PMID 39836092)
- [sodium arsenite co-treated with Tretinoin] results in decreased expression of ARL2 protein (PMID 39571964)
- [sodium arsenite co-treated with Tretinoin] results in decreased expression of ARL2BP protein (PMID 39571964)
- [[sodium arsenite results in increased abundance of Arsenic] co-treated with [manganese chloride results in increased abundance of Manganese]] results in decreased expression of ARL3 mRNA (PMID 39836092)
- [sodium arsenite results in increased abundance of Arsenic] which results in decreased expression of ARL3 mRNA (PMID 39836092)
- [sodium arsenite results in increased abundance of Arsenic] which results in decreased expression of ARL4A mRNA (PMID 39836092)
- [[sodium arsenite results in increased abundance of Arsenic] co-treated with [manganese chloride results in increased abundance of Manganese]] results in increased expression of ARL4C mRNA (PMID 39836092)
- [[sodium arsenite results in increased abundance of Arsenic] co-treated with [manganese chloride results in increased abundance of Manganese]] results in increased expression of ARL4D mRNA (PMID 39836092)
- [sodium arsenite results in increased abundance of Arsenic] which results in increased expression of ARL4D mRNA (PMID 39836092)
- [[sodium arsenite results in increased abundance of Arsenic] co-treated with [manganese chloride results in increased abundance of Manganese]] results in increased expression of ARL5A mRNA (PMID 39836092)
- [sodium arsenite results in increased abundance of Arsenic] which results in increased expression of ARL5A mRNA (PMID 39836092)
- [sodium arsenite results in increased abundance of Arsenic] which results in decreased expression of ARL6IP4 mRNA (PMID 39836092)
- sodium arsenite results in decreased expression of and affects the splicing of ARL6IP6 mRNA (PMID 25879800)
- [sodium arsenite co-treated with lead acetate] results in decreased expression of ARMC9 protein (PMID 38072110)
- [[sodium arsenite results in increased abundance of Arsenic] co-treated with [manganese chloride results in increased abundance of Manganese]] results in decreased expression of ARMC9 mRNA (PMID 39836092)
- [sodium arsenite results in increased abundance of Arsenic] which results in decreased expression of ARMC9 mRNA (PMID 39836092)
- [[sodium arsenite results in increased abundance of Arsenic] co-treated with [manganese chloride results in increased abundance of Manganese]] results in increased expression of ARMCX3 mRNA (PMID 39836092)
- [sodium arsenite results in increased abundance of Arsenic] which results in increased expression of ARMCX3 mRNA (PMID 39836092)
- [[sodium arsenite results in increased abundance of Arsenic] co-treated with [manganese chloride results in increased abundance of Manganese]] results in increased expression of ARMCX5 mRNA (PMID 39836092)
- [sodium arsenite results in increased abundance of Arsenic] which results in increased expression of ARMCX5 mRNA (PMID 39836092)
- [[sodium arsenite results in increased abundance of Arsenic] co-treated with [manganese chloride results in increased abundance of Manganese]] results in decreased expression of ARMH3 mRNA (PMID 39836092)
- [sodium arsenite results in increased abundance of Arsenic] which results in decreased expression of ARMH3 mRNA (PMID 39836092)
- sodium arsenite promotes the reaction [ARPC5 protein binds to CAPRIN1 protein] (PMID 33939924)
- [sodium arsenite results in increased abundance of Arsenic] which results in decreased expression of ARPC5 mRNA (PMID 39836092)
- [[sodium arsenite results in increased abundance of Arsenic] co-treated with [manganese chloride results in increased abundance of Manganese]] results in decreased expression of ARRDC1 mRNA (PMID 39836092)
- [sodium arsenite results in increased abundance of Arsenic] which results in decreased expression of ARRDC1 mRNA (PMID 39836092)
- [sodium arsenite results in increased abundance of Arsenic] which results in decreased expression of ARRDC3 mRNA (PMID 39836092)
- [[sodium arsenite results in increased abundance of Arsenic] co-treated with [manganese chloride results in increased abundance of Manganese]] results in increased expression of ARRDC4 mRNA (PMID 39836092)
- [sodium arsenite results in increased abundance of Arsenic] which results in increased expression of ARRDC4 mRNA (PMID 39836092)
- [sodium arsenite results in increased abundance of Arsenic] which results in decreased expression of ARSJ mRNA (PMID 39836092)
- AS3MT protein affects the metabolism of sodium arsenite (PMID 16407288)
- AS3MT protein polymorphism results in decreased metabolism of sodium arsenite (PMID 16407288)
- AS3MT protein polymorphism results in increased metabolism of sodium arsenite (PMID 16407288)
- AS3MT protein promotes the reaction [sodium arsenite results in decreased expression of CCN1 protein] (PMID 37682722)
- AS3MT protein promotes the reaction [sodium arsenite results in decreased expression of CDH2 protein] (PMID 37682722)
- AS3MT protein promotes the reaction [sodium arsenite results in decreased expression of MMP2 protein] (PMID 37682722)
- AS3MT protein promotes the reaction [sodium arsenite results in decreased expression of VIM protein] (PMID 37682722)
- AS3MT protein promotes the reaction [sodium arsenite results in decreased stability of CCN1 mRNA] (PMID 37682722)
- AS3MT protein results in increased methylation of sodium arsenite (PMID 21447609)
- AS3MT protein results in increased susceptibility to sodium arsenite (PMID 21537954)
- [[sodium arsenite results in increased abundance of Arsenic] co-treated with [manganese chloride results in increased abundance of Manganese]] results in increased expression of AS3MT mRNA (PMID 39836092)
- [sodium arsenite results in increased abundance of Arsenic] which results in increased expression of AS3MT mRNA (PMID 32930475, 39836092)
- [sodium arsenite results in increased abundance of Cacodylic Acid] which results in increased expression of AS3MT protein (PMID 39746780)
- Unithiol inhibits the reaction [sodium arsenite results in increased expression of AS3MT mRNA] (PMID 25194983)
- Unithiol inhibits the reaction [sodium arsenite results in increased expression of AS3MT protein] (PMID 25194983)
- [[sodium arsenite results in increased abundance of Arsenic] co-treated with [manganese chloride results in increased abundance of Manganese]] results in increased expression of ASAH2 mRNA (PMID 39836092)
- [sodium arsenite results in increased abundance of Arsenic] which results in increased expression of ASAH2 mRNA (PMID 39836092)
- [[sodium arsenite results in increased abundance of Arsenic] co-treated with [manganese chloride results in increased abundance of Manganese]] results in increased expression of ASAH2B mRNA (PMID 39836092)
- [sodium arsenite results in increased abundance of Arsenic] which results in increased expression of ASAH2B mRNA (PMID 39836092)
- [[sodium arsenite results in increased abundance of Arsenic] co-treated with [manganese chloride results in increased abundance of Manganese]] results in decreased expression of ASAP3 mRNA (PMID 39836092)
- [sodium arsenite results in increased abundance of Arsenic] which results in decreased expression of ASAP3 mRNA (PMID 39836092)
- [sodium arsenite results in increased abundance of Arsenic] which results in decreased expression of ASB16-AS1 mRNA (PMID 39836092)
- [[sodium arsenite results in increased abundance of Arsenic] co-treated with [manganese chloride results in increased abundance of Manganese]] results in increased expression of ASB6 mRNA (PMID 39836092)
- [[sodium arsenite results in increased abundance of Arsenic] co-treated with [manganese chloride results in increased abundance of Manganese]] results in increased expression of ASB7 mRNA (PMID 39836092)
- [sodium arsenite results in increased abundance of Arsenic] which results in increased expression of ASB7 mRNA (PMID 39836092)
- [sodium arsenite results in increased abundance of Arsenic] which results in increased expression of ASCC2 mRNA (PMID 39836092)
- [sodium arsenite co-treated with lead acetate] results in decreased expression of ASCC3 protein (PMID 38072110)
- [[sodium arsenite results in increased abundance of Arsenic] co-treated with [manganese chloride results in increased abundance of Manganese]] results in increased expression of ASF1A mRNA (PMID 39836092)
- [sodium arsenite results in increased abundance of Arsenic] which results in increased expression of ASF1A mRNA (PMID 39836092)
- sodium arsenite promotes the reaction [ASF1B protein binds to CAPRIN1 protein] (PMID 33939924)
- [[sodium arsenite results in increased abundance of Arsenic] co-treated with [manganese chloride results in increased abundance of Manganese]] results in decreased expression of ASF1B mRNA (PMID 39836092)
- [sodium arsenite results in increased abundance of Arsenic] which results in decreased expression of ASF1B mRNA (PMID 39836092)
- [sodium arsenite results in increased abundance of Arsenic] which results in decreased expression of ASH2L mRNA (PMID 39836092)
- [[sodium arsenite results in increased abundance of Arsenic] co-treated with [manganese chloride results in increased abundance of Manganese]] results in decreased expression of ASIC1 mRNA (PMID 39836092)
- [sodium arsenite results in increased abundance of Arsenic] which results in decreased expression of ASIC1 mRNA (PMID 39836092)
- [[sodium arsenite results in increased abundance of Arsenic] co-treated with [manganese chloride results in increased abundance of Manganese]] results in increased expression of ASNS mRNA (PMID 39836092)
- [sodium arsenite results in increased abundance of Arsenic] which results in increased expression of ASNS mRNA (PMID 39836092)
- [sodium arsenite results in increased abundance of Arsenic] which results in decreased expression of ASPM mRNA (PMID 39836092)
- [[sodium arsenite results in increased abundance of Arsenic] co-treated with [manganese chloride results in increased abundance of Manganese]] results in decreased expression of ASRGL1 mRNA (PMID 39836092)
- [[sodium arsenite results in increased abundance of Arsenic] co-treated with [manganese chloride results in increased abundance of Manganese]] results in decreased expression of ASXL2 mRNA (PMID 39836092)
- [sodium arsenite results in increased abundance of Arsenic] which results in decreased expression of ASXL2 mRNA (PMID 39836092)
- [[sodium arsenite results in increased abundance of Arsenic] co-treated with [manganese chloride results in increased abundance of Manganese]] results in increased expression of ATAD3B mRNA (PMID 39836092)
- [sodium arsenite results in increased abundance of Arsenic] which results in increased expression of ATAD3B mRNA (PMID 39836092)
- ATF2 protein inhibits the reaction [sodium arsenite results in increased expression of CXCL8 mRNA] (PMID 30090515)
- ATF2 protein inhibits the reaction [sodium arsenite results in increased expression of TNF mRNA] (PMID 30090515)
- ATF2 protein promotes the reaction [sodium arsenite results in increased expression of BCL2 protein] (PMID 30090515)
- ATF2 protein promotes the reaction [sodium arsenite results in increased expression of CCND1 mRNA] (PMID 30090515)
- ATF2 protein promotes the reaction [sodium arsenite results in increased expression of CCND1 protein] (PMID 30090515)
- ATF2 protein promotes the reaction [sodium arsenite results in increased expression of MMP1 mRNA] (PMID 30090515)
- ATF2 protein promotes the reaction [sodium arsenite results in increased expression of PCNA mRNA] (PMID 30090515)
- ATF2 protein promotes the reaction [sodium arsenite results in increased expression of PCNA protein] (PMID 30090515)
- ATF2 protein promotes the reaction [sodium arsenite results in increased expression of PTGS2 protein] (PMID 30090515)
- Melatonin inhibits the reaction [sodium arsenite results in increased expression of ATF2 mRNA] (PMID 23591579)
- Melatonin inhibits the reaction [sodium arsenite results in increased expression of ATF2 protein] (PMID 23591579)
- Melatonin inhibits the reaction [sodium arsenite results in increased expression of ATF2 protein modified form] (PMID 23591579)
- pyrazolanthrone inhibits the reaction [sodium arsenite results in increased expression of ATF2 mRNA] (PMID 23591579)
- pyrazolanthrone inhibits the reaction [sodium arsenite results in increased expression of ATF2 protein] (PMID 23591579)
- pyrazolanthrone inhibits the reaction [sodium arsenite results in increased expression of ATF2 protein modified form] (PMID 23591579)
- SB 203580 inhibits the reaction [sodium arsenite results in increased expression of ATF2 mRNA] (PMID 23591579)
- SB 203580 inhibits the reaction [sodium arsenite results in increased expression of ATF2 protein] (PMID 23591579)
- SB 203580 inhibits the reaction [sodium arsenite results in increased expression of ATF2 protein modified form] (PMID 23591579)
- ATF3 inhibits the reaction [sodium arsenite results in increased expression of GCLM protein] (PMID 39265400)
- ATF3 inhibits the reaction [sodium arsenite results in increased expression of HMOX1 protein] (PMID 39265400)
- ATF3 protein affects the reaction [[sodium arsenite results in increased abundance of Arsenic] which results in decreased expression of BCL2L1 mRNA] (PMID 33921748)
- ATF3 protein affects the reaction [[sodium arsenite results in increased abundance of Arsenic] which results in decreased expression of BCL2L1 protein] (PMID 33921748)
- ATF3 protein affects the reaction [[sodium arsenite results in increased abundance of Arsenic] which results in increased cleavage of CASP3 protein] (PMID 33921748)
- ATF3 protein affects the reaction [[sodium arsenite results in increased abundance of Arsenic] which results in increased cleavage of CASP8 protein] (PMID 33921748)
- ATF3 protein affects the reaction [[sodium arsenite results in increased abundance of Arsenic] which results in increased cleavage of CASP9 protein] (PMID 33921748)
- ATF3 protein affects the reaction [[sodium arsenite results in increased abundance of Arsenic] which results in increased expression of TNFRSF10B mRNA] (PMID 33921748)
- ATF3 protein affects the reaction [[sodium arsenite results in increased abundance of Arsenic] which results in increased expression of TNFRSF10B protein] (PMID 33921748)
- ATF3 protein affects the susceptibility to [sodium arsenite results in increased abundance of Arsenic] (PMID 33921748)
- CAT protein inhibits the reaction [sodium arsenite results in increased expression of ATF3 mRNA] (PMID 26148435)
- FTO inhibits the reaction [sodium arsenite results in decreased expression of ATF3 mRNA] (PMID 39265400)
- FTO inhibits the reaction [sodium arsenite results in decreased expression of ATF3 protein] (PMID 39265400)
- MAPK8 protein affects the reaction [[sodium arsenite results in increased abundance of Arsenic] which results in increased expression of ATF3 protein] (PMID 33921748)
- pifithrin inhibits the reaction [sodium arsenite results in increased expression of ATF3 mRNA] (PMID 26148435)
- pyrazolanthrone inhibits the reaction [[sodium arsenite results in increased abundance of Arsenic] which results in increased expression of ATF3 protein] (PMID 33921748)
- SB 203580 inhibits the reaction [[sodium arsenite results in increased abundance of Arsenic] which results in increased expression of ATF3 protein] (PMID 33921748)
- [sodium arsenite co-treated with lead acetate] results in increased expression of ATF3 protein (PMID 38072110)
- sodium arsenite promotes the reaction [ATF3 protein binds to CDC25A promoter] (PMID 26148435)
- sodium arsenite promotes the reaction [TP53 protein binds to ATF3 promoter] (PMID 26148435)
- [sodium arsenite results in increased abundance of Arsenic] promotes the reaction [ATF3 protein binds to BCL2L1 promoter] (PMID 33921748)
- [sodium arsenite results in increased abundance of Arsenic] promotes the reaction [ATF3 protein binds to TNFRSF10B promoter] (PMID 33921748)
- [sodium arsenite results in increased abundance of Arsenic] which results in increased expression of ATF3 mRNA (PMID 33921748)
- [sodium arsenite results in increased abundance of Arsenic] which results in increased expression of ATF3 protein (PMID 33921748)
- [sodium arsenite results in increased abundance of arsenite] which results in increased expression of ATF3 mRNA (PMID 38630284)
- [sodium arsenite results in increased abundance of arsenite] which results in increased expression of ATF3 protein (PMID 38630284)
- Acetylcysteine inhibits the reaction [sodium arsenite results in increased expression of ATF4 protein] (PMID 15788408, 32506763)
- ATF4 mutant form results in increased susceptibility to sodium arsenite (PMID 17938202)
- [ATF4 mutant form results in increased susceptibility to sodium arsenite] which results in increased mutagenesis of HPRT1 gene (PMID 17938202)
- [ATF4 mutant form results in increased susceptibility to sodium arsenite] which results in increased mutagenesis of TK1 gene (PMID 17938202)
- ATF4 protein affects the reaction [sodium arsenite results in increased expression of DDIT3 protein] (PMID 32506763)
- ATF4 protein affects the reaction [sodium arsenite results in increased expression of TNFRSF10B protein] (PMID 32506763)
- ATF4 protein affects the reaction [sodium arsenite results in increased expression of VEGFA mRNA] (PMID 15788408)
- [sodium arsenite co-treated with ATF4 protein] results in increased expression of VEGFA mRNA (PMID 15788408)
- sodium arsenite promotes the reaction [ATF4 protein binds to VEGFA promoter] (PMID 15788408)
- [[sodium arsenite results in increased abundance of Arsenic] co-treated with [manganese chloride results in increased abundance of Manganese]] results in increased expression of ATF4 mRNA (PMID 39836092)
- sodium arsenite results in increased expression of and results in increased activity of ATF4 protein (PMID 15788408)
- ATF5 protein affects the reaction [sodium arsenite results in increased expression of DDIT3 protein] (PMID 20654631)
- [sodium arsenite results in increased abundance of Arsenic] which results in decreased expression of ATF6B mRNA (PMID 39836092)
- [sodium arsenite results in increased abundance of Arsenic] which results in increased expression of ATF7IP mRNA (PMID 39836092)
- [[sodium arsenite results in increased abundance of Arsenic] co-treated with [manganese chloride results in increased abundance of Manganese]] results in decreased expression of ATF7IP2 mRNA (PMID 39836092)
- [[sodium arsenite results in increased abundance of Arsenic] co-treated with [manganese chloride results in increased abundance of Manganese]] results in decreased expression of ATG10 mRNA (PMID 39836092)
- YTHDF2 inhibits the reaction [sodium arsenite results in increased expression of ATG101 mRNA] (PMID 39490100)
- [[sodium arsenite results in increased abundance of Arsenic] co-treated with [manganese chloride results in increased abundance of Manganese]] results in increased expression of ATG12 mRNA (PMID 39836092)
- [sodium arsenite results in increased abundance of Arsenic] which results in increased expression of ATG14 mRNA (PMID 39836092)
- dorsomorphin inhibits the reaction [sodium arsenite results in increased phosphorylation of ATG16L1 protein] (PMID 38101599)
- [[sodium arsenite results in increased abundance of Arsenic] co-treated with [manganese chloride results in increased abundance of Manganese]] results in increased expression of ATG16L1 mRNA (PMID 39836092)
- [sodium arsenite results in increased abundance of Arsenic] which results in increased expression of ATG2A mRNA (PMID 39836092)
- [sodium arsenite results in increased abundance of Arsenic] which results in increased expression of ATG3 mRNA (PMID 39836092)
- [[sodium arsenite results in increased abundance of Arsenic] co-treated with [manganese chloride results in increased abundance of Manganese]] results in increased expression of ATG4A mRNA (PMID 39836092)
- [sodium arsenite results in increased abundance of Arsenic] which results in increased expression of ATG4A mRNA (PMID 39836092)
- ATG5 protein affects the reaction [sodium arsenite results in increased activity of PARP1 protein] (PMID 36958258)
- ATG5 protein affects the reaction [sodium arsenite results in increased cleavage of PARP1 protein] (PMID 38678786)
- ATG5 protein affects the reaction [sodium arsenite results in increased expression of BECN1 protein] (PMID 28888487)
- ATG5 protein affects the reaction [sodium arsenite results in increased expression of H2AX protein] (PMID 38678786)
- sodium arsenite results in increased expression of and results in increased methylation of ATG5 mRNA (PMID 39490100)
- HSF1 protein affects the reaction [sodium arsenite results in increased expression of ATG7 protein] (PMID 30309986)
- HSF1 protein affects the reaction [Tretinoin inhibits the reaction [sodium arsenite results in increased expression of ATG7 protein]] (PMID 30309986)
- [[sodium arsenite results in increased abundance of Arsenic] co-treated with [manganese chloride results in increased abundance of Manganese]] results in decreased expression of ATG7 mRNA (PMID 39836092)
- sodium arsenite results in increased expression of and results in increased methylation of ATG7 mRNA (PMID 39490100)
- Tretinoin inhibits the reaction [sodium arsenite results in increased expression of ATG7 protein] (PMID 30309986)
- [sodium arsenite results in increased abundance of Arsenic] which results in increased expression of ATL2 mRNA (PMID 39836092)
- [[sodium arsenite results in increased abundance of Arsenic] co-treated with [manganese chloride results in increased abundance of Manganese]] results in decreased expression of ATL3 mRNA (PMID 39836092)
- [sodium arsenite results in increased abundance of Arsenic] which results in decreased expression of ATL3 mRNA (PMID 39836092)
- ATM gene mutant form inhibits the reaction [sodium arsenite results in increased expression of CDKN1A protein] (PMID 11507245)
- ATM gene mutant form inhibits the reaction [sodium arsenite results in increased expression of TP53 protein] (PMID 11507245)
- ATM gene mutant form results in increased susceptibility to sodium arsenite (PMID 11507245)
- ATM protein affects the reaction [sodium arsenite promotes the reaction [DDX1 protein binds to ATXN2 mRNA]] (PMID 38096740)
- ATM protein affects the reaction [sodium arsenite promotes the reaction [DDX1 protein binds to DDX3X mRNA]] (PMID 38096740)
- ATM protein affects the reaction [sodium arsenite promotes the reaction [DDX1 protein binds to FMR1 mRNA]] (PMID 38096740)
- ATM protein affects the reaction [sodium arsenite promotes the reaction [DDX1 protein binds to FXR1 mRNA]] (PMID 38096740)
- ATM protein affects the reaction [sodium arsenite promotes the reaction [DDX1 protein binds to OXSR1 mRNA]] (PMID 38096740)
- ATM protein affects the reaction [sodium arsenite promotes the reaction [DDX1 protein binds to PSEN1 mRNA]] (PMID 38096740)
- ATM protein affects the reaction [sodium arsenite promotes the reaction [DDX1 protein binds to STAU2 mRNA]] (PMID 38096740)
- ATM protein affects the reaction [sodium arsenite promotes the reaction [DDX1 protein binds to TAF15 mRNA]] (PMID 38096740)
- ATM protein affects the reaction [sodium arsenite promotes the reaction [DDX1 protein binds to TARBP1 mRNA]] (PMID 38096740)
- ATM protein affects the reaction [sodium arsenite results in decreased expression of DDX3X mRNA] (PMID 38096740)
- ATM protein affects the reaction [sodium arsenite results in decreased expression of FMR1 mRNA] (PMID 38096740)
- ATM protein affects the reaction [sodium arsenite results in decreased expression of FXR1 mRNA] (PMID 38096740)
- ATM protein affects the reaction [sodium arsenite results in decreased expression of OXSR1 mRNA] (PMID 38096740)
- ATM protein affects the reaction [sodium arsenite results in decreased expression of TARDBP mRNA] (PMID 38096740)
- ATM protein affects the reaction [sodium arsenite results in increased expression of ATXN2 mRNA] (PMID 38096740)
- ATM protein affects the reaction [sodium arsenite results in increased expression of PSEN1 mRNA] (PMID 38096740)
- ATM protein affects the reaction [sodium arsenite results in increased expression of TAF15 mRNA] (PMID 38096740)
- ATM protein mutant form affects the reaction [sodium arsenite promotes the reaction [DDX1 protein binds to DDX3X mRNA]] (PMID 38096740)
- ATM protein mutant form results in increased susceptibility to sodium arsenite (PMID 38096740)
- sodium arsenite promotes the reaction [DDX1 protein binds to ATM mRNA] (PMID 38096740)
- [[sodium arsenite results in increased abundance of Arsenic] co-treated with [manganese chloride results in increased abundance of Manganese]] results in decreased expression of ATM mRNA (PMID 39836092)
- [sodium arsenite results in increased abundance of Arsenic] which results in decreased expression of and results in decreased phosphorylation of ATM protein (PMID 35513056)
- [sodium arsenite results in increased abundance of Arsenic] which results in decreased expression of ATM mRNA (PMID 39836092)
- [sodium arsenite results in increased abundance of Arsenic] which results in decreased expression of ATP10D mRNA (PMID 39836092)
- sodium arsenite results in increased expression of and affects the methylation of ATP11B mRNA (PMID 39490100)
- YTHDF2 inhibits the reaction [sodium arsenite results in increased expression of ATP11B mRNA] (PMID 39490100)
- [[sodium arsenite results in increased abundance of Arsenic] co-treated with [manganese chloride results in increased abundance of Manganese]] results in decreased expression of ATP11C mRNA (PMID 39836092)
- [sodium arsenite results in increased abundance of Arsenic] which results in decreased expression of ATP11C mRNA (PMID 39836092)
- [sodium arsenite results in increased abundance of Arsenic] which results in increased expression of ATP1A1 mRNA (PMID 39836092)
- [sodium arsenite co-treated with Tretinoin] results in increased expression of ATP1B3 protein (PMID 39571964)
- [sodium arsenite results in increased abundance of Arsenic] which results in decreased expression of ATP1B3 mRNA (PMID 39836092)
- oxymatrine inhibits the reaction [sodium arsenite results in decreased expression of ATP2A1 mRNA] (PMID 33241020)
- [oxymatrine co-treated with sodium arsenite] results in decreased expression of ATP2A2 protein (PMID 33241020)
- [[sodium arsenite results in increased abundance of Arsenic] co-treated with [manganese chloride results in increased abundance of Manganese]] results in decreased expression of ATP2A3 mRNA (PMID 39836092)
- [sodium arsenite results in increased abundance of Arsenic] which results in decreased expression of ATP2A3 mRNA (PMID 39836092)
- [[sodium arsenite results in increased abundance of Arsenic] co-treated with [manganese chloride results in increased abundance of Manganese]] results in decreased expression of ATP2B4 mRNA (PMID 39836092)
- [sodium arsenite results in increased abundance of Arsenic] which results in decreased expression of ATP2B4 mRNA (PMID 39836092)
- [[sodium arsenite results in increased abundance of Arsenic] co-treated with [manganese chloride results in increased abundance of Manganese]] results in increased expression of ATP2C1 mRNA (PMID 39836092)
- [sodium arsenite results in increased abundance of Arsenic] which results in decreased expression of ATP5MC2 mRNA (PMID 39836092)
- [sodium arsenite results in increased abundance of Arsenic] which results in increased expression of ATP5MF mRNA (PMID 39836092)
- [sodium arsenite results in increased abundance of Arsenic] which results in increased expression of ATP5PB mRNA (PMID 39836092)
- [sodium arsenite results in increased abundance of Arsenic] which results in decreased expression of ATP5PD mRNA (PMID 39836092)
- [sodium arsenite results in increased abundance of Arsenic] which results in increased expression of ATP5PF mRNA (PMID 39836092)
